CHUK
Organism: Homo sapiens

Complexes listed under this subunit:
1. CHUK x12 [PDB; PDB:5ebz, PDB:5tqx, PDB:5tqw, PDB:5tqy]
2. IKKA-IKKB complex: IKBKB, CHUK [CORUM, Compleat; PMID 9346485]
3. CHUK-IKBKB-MAP3K14 complex: IKBKB, CHUK, MAP3K14 [CORUM, Compleat; PMID 9346485]